Regulated entity: MAX
Type: protein
Organism: Homo sapiens
Identifier: P61244
Protein name: Protein max

Curated causal relations that act on it:
- CSNK2A1 (Casein kinase II subunit alpha) down-regulates MAX by phosphorylation at Ser11 (NDDIEVEsDEEQPRF), Ser2 (sDNDDIEV).
  Evidence (PMID 8018564; Homo sapiens): Max activity is affected by phosphorylation at two nh2-terminal sites, ser2 and ser11.
  Evidence (PMID 8018564; Homo sapiens): Here, we have mapped the nh2-terminal in vivo phosphorylation sites of max to ser2 and ser11[...]
- MAPK14 (Mitogen-activated protein kinase 14) down-regulates MAX by phosphorylation.
  Evidence (PMID 7479834; Homo sapiens): Mxi2 phosphorylates max both in vitro and in vivo. Phosphorylation by mxi2 may affect the ability of max to oligomerize with itself and its partners, bind dna, or regulate gene expression.